Candidate Homo sapiens genes, from OCR of the figure and alias matching: ATF4, ATF6, ATG12

Caption: The regulatory mechanism of HTJDTLD in the rat model of CCA BI.
Paper: Huotan Jiedu Tongluo Decoction Inhibits Balloon-Injury-Induced Carotid Artery Intimal Hyperplasia in the Rat through the PERK-eIF2α-ATF4 Pathway and Autophagy Mediation. Tenghui Tian, et al. Evid Based Complement Alternat Med. 2021;2021:5536237. PMC8318774, F12
Pathway figure: Huotan Jiedu Tongluo Decoction Inhibits Balloon-Injury-Induced Carotid Artery Intimal Hyperplasia in the Rat through the PERK-eIF2Alpha-ATF4 Pathway and Autophagy Mediation
